Text mining of the figure suggests these Homo sapiens genes: BID, PRMT5, GSK3B

Caption: Schematic representation of the proposed model: blocking PRMT5 promotes lung cancer cell death via Akt/GSK3β signaling pathway induced by resveratrol.
Paper: PRMT5 Promotes Human Lung Cancer Cell Apoptosis via Akt/Gsk3β Signaling Induced by Resveratrol. Yong Li, et al. Cell Transplant. 2019 Dec;28(12):1664-1673. PMC6923546, F5
Pathway figure: Schematic representation of the proposed model: blocking PRMT5 promotes lung cancer cell death via Akt/GSK3B signaling pathway induced by resveratrol
